Pathway figure: Human‐host transcriptomic analysis reveals unique early innate immune responses in different sub‐phenotypes of COVID‐19
Paper: Human‐host transcriptomic analysis reveals unique early innate immune responses in different sub‐phenotypes of COVID‐19. Ranjeet Maurya, et al. Clin Transl Med. 2022 Jun;12(6):e856. PMC9191825, F4
Candidate Homo sapiens genes, from OCR of the figure and alias matching: CFB, KRAS, CFD, CS, C7, C9, TLR2, TLR4, IRAK2, TRAF6, TAB2, IL10, IRF3, MAVS, IFNE, NLRP1, NLRP3, STAT2, STAT3, ACE2, IL2RA, IL1R2

Caption: Schematic presentation of different immune signalling pathways. It highlights the role of deregulated genes in (A‐A) moderate; RAGE signalling pathway (A‐B) mortality; Toll‐like receptor (TLR) signalling (A‐C/D) mortality and moderate; NLRP1/3 inflammasome (A‐E) moderate; IL‐1 signalling pathway (B) ventilator support group; JAK/STAT signalling pathway; complement cascade activation. Upregulated genes are highlighted in red, and downregulated genes are highlighted in green
